protein RCR
KEGG ortholog K28545
Symbol: RCR
